Target: CDC42
Organism: Homo sapiens
Identifier: P60953
Protein name: Cell division control protein 42 homolog

Regulation collected from pathway and interaction resources:
1. VAV1 (Proto-oncogene vav) activates CDC42 [ACSN, HINT, HPRD, SPIKE, TCRcuration, Wang; PMID 18511940, 32203420, 11287617, 16189514, 10077632, 10646608, 10679059, 10714681, 10849438, 10898494, 11080163, 11526404, 11698448, 11754814, 11994416, 12094222, 12165654, 12186560, 12616499, 12626562, 12740575, 12885870, 12917349, 14757747, 14764585, 15169881, 16887996, 19909365, 20189481, 22513334, 22786724, 22952938, 23109003, 25355530, 25539813, 26192618, 26552706, 8189062, 8226994, 9438848, 9695188]
2. PAK1 (Serine/threonine-protein kinase PAK 1) activates CDC42 [BioGRID, DOMINO, HINT, HPRD, InnateDB, IntAct, LMPID, Lit-BM-17, PhosphoPoint, SPIKE, Wang; PMID 10802735, 21048135, 19596003, 10360579, 10684602, 11157984, 12606577, 12650940, 12879077, 15548653, 18057010, 21029865, 21167153, 23175184, 24276241, 25150978, 31478661, 7744004, 9535855, 8107774, 9705280, 10224076, 20936779, 7493928, 9601050, 16678097, 23455922, 17145710]
3. IQGAP1 (Ras GTPase-activating-like protein IQGAP1) inhibits (majority of sources) or activates CDC42 [BioGRID, CA1, Cui2007, DIP, DOMINO, HINT, HPRD, InnateDB, IntAct, SIGNOR, SPIKE, Wang; PMID 9182573, 8798539, 9199170, 17563371, 8670801, 12745076, 18809683, 21876773, 26496610, 35271311, 8702968, 9535855, 12900413, 8756646, 12377780, 15695813, 17145710]
4. TNK2 (Activated CDC42 kinase 1) acts on CDC42 [CancerCellMap, HINT, HPRD, LMPID, Lit-BM-17, NetPath, PhosphoPoint, SPIKE, Wang; PMID 11394904, 10360579, 10684602, 11157984, 15123659, 28539360, 10802735, 7493928, 9601050, 16052498, 20086093, 20936779, 24413169, 16189514]
5. ARHGAP1 (Rho GTPase-activating protein 1) inhibits CDC42 [DIP, HINT, HPRD, IntAct, Lit-BM-17, SIGNOR, SPIKE, Wang; PMID 9262406, 9846874, 10551883, 10684602, 14749388, 9338791, 9407060, 9427749, 9535855, 9268338, 32203420, 16189514]
6. ARHGDIA (Rho GDP-dissociation inhibitor 1) inhibits CDC42 [ACSN, HINT, HPRD, InnateDB, IntAct, Lit-BM-17, SPIKE, Wang; PMID 10816584, 17045588, 9113980, 9490022, 10676816, 17353931, 11149925, 11368848, 24276241, 20936779, 21900206, 16189514]
7. PAK2 (Serine/threonine-protein kinase PAK 2) activates CDC42 [BioGRID, HINT, HPRD, HuRI, IntAct, LMPID, Lit-BM-17, PhosphoPoint, SPIKE, Wang; PMID 10320322, 17353931, 20696164, 32707033, 9535855, 9822598, 16204230, 20936779, 25416956, 32296183, 17145710]
8. PAK4 (Serine/threonine-protein kinase PAK 4) activates CDC42 [HINT, HPRD, IntAct, Lit-BM-17, PhosphoPoint, SPIKE, Wang; PMID 17353931, 22653441, 29295922, 29734338, 31478661, 32707033, 9822598, 20936779, 11756552, 26598620, 16189514]
9. WASL (Actin nucleation-promoting factor WASL) activates CDC42 [BioGRID, HINT, HPRD, IntAct, Lit-BM-17, SPIKE, Wang; PMID 9422512, 10781580, 11331876, 15834156, 16293614, 10724160, 11943145, 20936779, 17145710]
10. DEF6 (Differentially expressed in FDCP 6 homolog) activates CDC42 [ACSN, HPRD, SIGNOR, SPIKE; PMID 10816584, 17045588, 8836113, 9113980, 9490022, 15023524, 18976935, 16189514]
11. CDC42SE1 (CDC42 small effector protein 1) inhibits CDC42 [ACSN, HINT, HPRD, IntAct, Lit-BM-17, SPIKE, Wang; PMID 10816584, 17045588, 9113980, 9490022, 12421766, 33961781, 20936779]
12. DOCK9 (Dedicator of cytokinesis protein 9) activates CDC42 [ACSN, BioGRID, HINT, HPRD, Wang; PMID 10816584, 17045588, 8836113, 9113980, 9490022, 12172552, 19745154]
13. FGD1 (FYVE, RhoGEF and PH domain-containing protein 1) activates CDC42 [ACSN, BioGRID, HINT, HPRD, KEGG, SIGNOR, Wang; PMID 10816584, 17045588, 8836113, 9113980, 9490022, 8969170, 32203420]
14. ITSN1 (Intersectin-1) activates CDC42 [HINT, HPRD, Lit-BM-17, SIGNOR, SPIKE, SignaLink3, Wang; PMID 11584276, 12006984, 22403064, 15824104, 30540523, 17145710, 23331499]
15. MCF2 (Proto-oncogene DBL) activates CDC42 [ACSN, HINT, SIGNOR, Wang; PMID 10816584, 17045588, 8836113, 9113980, 9490022, 10854437, 32203420]
16. ARHGEF7 (Rho guanine nucleotide exchange factor 7) activates CDC42 [CA1, Cui2007, HINT, HPRD, IntAct, SPIKE, Wang; PMID 9659915, 14505571, 16983070, 25150978, 31478661, 15649357]
17. DOCK6 (Dedicator of cytokinesis protein 6) activates CDC42 [ACSN, SIGNOR, Wang; PMID 10816584, 17045588, 8836113, 9113980, 9490022, 23462102]
18. ECT2 (Protein ECT2) activates CDC42 [ACSN, SPIKE; PMID 10816584, 17045588, 8836113, 9113980, 9490022, 15642749]
19. FGD4 (FYVE, RhoGEF and PH domain-containing protein 4) activates CDC42 [ACSN, SIGNOR; PMID 10816584, 17045588, 8836113, 9113980, 9490022, 32203420]
20. PAK5 (Serine/threonine-protein kinase PAK 5) activates CDC42 [HINT, HPRD, HuRI, IntAct, Lit-BM-17, PhosphoPoint, SPIKE, Wang; PMID 12032833, 32707033, 11756552, 20936779, 32296183, 16189514]
21. SPATA13 (Spermatogenesis-associated protein 13) activates CDC42 [ACSN, SIGNOR, Wang; PMID 10816584, 17045588, 8836113, 9113980, 9490022, 32203420]
22. ARHGAP32 (Rho GTPase-activating protein 32) activates (majority of sources) or inhibits CDC42 [CA1, Cui2007, HINT, Lit-BM-17, SPIKE, SignaLink3; PMID 12446789, 12819203, 12857875, 20936779, 23331499]
23. ARHGDIB (Rho GDP-dissociation inhibitor 2) inhibits CDC42 [ACSN, HPRD; PMID 10816584, 17045588, 9113980, 9490022, 9799233]
24. BNIP2 (BCL2/adenovirus E1B 19 kDa protein-interacting protein 2) activates CDC42 [HINT, HPRD, Lit-BM-17, SIGNOR, SPIKE; PMID 10551883, 10799524, 10954711, 18678706, 16189514]
25. DOCK11 (Dedicator of cytokinesis protein 11) acts on CDC42 [ACSN, Wang; PMID 10816584, 17045588, 8836113, 9113980, 9490022]
26. MAP3K11 (Mitogen-activated protein kinase kinase kinase 11) acts on CDC42 [BioGRID, HINT, HPRD, Lit-BM-17, PhosphoPoint; PMID 10799501, 20890305, 9427749, 16253996, 25241761]
27. ARHGDIG (Rho GDP-dissociation inhibitor 3) inhibits CDC42 [ACSN, HPRD; PMID 10816584, 17045588, 9113980, 9490022]
28. DOCK7 (Dedicator of cytokinesis protein 7) activates CDC42 [HINT, HPRD, SIGNOR, Wang; PMID 18426980, 30853411, 12432077, 29187380]
29. MCF2L (Guanine nucleotide exchange factor DBS) activates CDC42 [HINT, HPRD, Lit-BM-17, SIGNOR, Wang; PMID 11889037, 32203420, 12006984, 14701795]
30. PAK3 (Serine/threonine-protein kinase PAK 3) activates CDC42 [HINT, InnateDB, Lit-BM-17, SPIKE, Wang; PMID 11157984, 10866202, 15824104, 20936779]
31. PAK6 (Serine/threonine-protein kinase PAK 6) activates CDC42 [HINT, HPRD, IntAct, Lit-BM-17, PhosphoPoint, SPIKE, Wang; PMID 11773441, 32707033, 20936779, 16189514]
32. PIK3R1 (Phosphatidylinositol 3-kinase regulatory subunit alpha) activates CDC42 [DOMINO, HINT, HPRD, IntAct, SPIKE, Wang; PMID 8034624, 25284480, 7629060, 9381982]
33. PRKCI (Protein kinase C iota type) acts on CDC42 [HINT, HPRD, InnateDB, IntAct, Lit-BM-17, PhosphoPoint, SPIKE; PMID 11260256, 14676191, 10934474, 17145710]
34. ARHGEF6 (Rho guanine nucleotide exchange factor 6) activates CDC42 [Cui2007, HPRD, Lit-BM-17, Wang; PMID 15649357, 15306850, 25241761]
35. DOCK8 (Dedicator of cytokinesis protein 8) activates CDC42 [BioGRID, HPRD, SIGNOR, SPIKE; PMID 15304341, 28028151, 16189514]
36. MAP3K4 (Mitogen-activated protein kinase kinase kinase 4) inhibits CDC42 [BioGRID, CancerCellMap, HPRD, Lit-BM-17, NetPath, PhosphoPoint, Wang; PMID 9079650, 9305638, 25241761]
37. OPHN1 (Oligophrenin-1) activates CDC42 [BioGRID, HPRD, SIGNOR; PMID 9582072, 11998687, 12932438]
38. RAP1GDS1 (Rap1 GTPase-GDP dissociation stimulator 1) activates CDC42 [HINT, SIGNOR, SPIKE; PMID 31478661, 21242305, 20936779]
39. SRC (Proto-oncogene tyrosine-protein kinase Src) activates CDC42 [KEGG, Kinexus, PhosphoSite, SIGNOR, SPIKE, Sparser, Wang, iPTMnet, phosphoELM; PMID 14506284, 26816343, 9626657]
40. ARHGAP31 (Rho GTPase-activating protein 31) inhibits CDC42 [HINT, SIGNOR; PMID 32203420, 9786927]
41. ARHGEF4 (Rho guanine nucleotide exchange factor 4) activates CDC42 [DIP, SIGNOR; PMID 17704816, 32203420]
42. CDC42BPG (Serine/threonine-protein kinase MRCK gamma) acts on CDC42 [HPRD, Lit-BM-17, PhosphoPoint, SPIKE; PMID 15194684, 17145710]
43. DNMBP (Dynamin-binding protein) activates CDC42 [HINT, SIGNOR, Wang; PMID 31478661, 32203420]
44. EIF2AK2 (Interferon-induced, double-stranded RNA-activated protein kinase) acts on CDC42 [HINT, HPRD, PhosphoPoint, SPIKE; PMID 31478661, 7738010]
45. FGD3 (FYVE, RhoGEF and PH domain-containing protein 3) activates CDC42 [BioGRID, HINT, SIGNOR, Wang; PMID 18363964, 32203420]
46. MARK4 (MAP/microtubule affinity-regulating kinase 4) acts on CDC42 [HPRD, PhosphoPoint, SPIKE; PMID 14676191, 17145710]
47. PRKCZ (Protein kinase C zeta type) acts on CDC42 [HPRD, InnateDB, PhosphoPoint, Wang; PMID 10733591, 10873802]
48. RALBP1 (RalA-binding protein 1) inhibits (majority of sources) or activates CDC42 [CA1, Cui2007, KEGG, SPIKE, Wang; PMID 7623849, 21686269]
49. TGFBR1 (TGF-beta receptor type-1) activates CDC42 [SignaLink3; PMID 19114990, 23331499]
50. VAV2 (Guanine nucleotide exchange factor VAV2) activates CDC42 [CA1, Cui2007, Wang; PMID 8994827, 9032261]
51. APC (Adenomatous polyposis coli protein) activates CDC42 [IntAct, Wang; PMID 21311754]
52. ARAP1 (Arf-GAP with Rho-GAP domain, ANK repeat and PH domain-containing protein 1) inhibits CDC42 [SIGNOR; PMID 32203420]
53. ARAP2 (Arf-GAP with Rho-GAP domain, ANK repeat and PH domain-containing protein 2) inhibits CDC42 [SIGNOR; PMID 32203420]
54. ARAP3 (Arf-GAP with Rho-GAP domain, ANK repeat and PH domain-containing protein 3) inhibits CDC42 [SIGNOR; PMID 32203420]
55. ARHGAP11B (Inactive Rho GTPase-activating protein 11B) inhibits CDC42 [SIGNOR; PMID 32203420]
56. ARHGAP19 (Rho GTPase-activating protein 19) activates CDC42 [SPIKE; PMID 15492870]
57. ARHGAP20 (Rho GTPase-activating protein 20) inhibits CDC42 [SIGNOR; PMID 32203420]
58. ARHGAP22 (Rho GTPase-activating protein 22) inhibits CDC42 [SIGNOR; PMID 32203420]
59. ARHGAP30 (Rho GTPase-activating protein 30) inhibits CDC42 [SIGNOR; PMID 32203420]
60. ARHGAP39 (Rho GTPase-activating protein 39) inhibits CDC42 [SIGNOR; PMID 32203420]
61. ARHGAP40 (Rho GTPase-activating protein 40) inhibits CDC42 [SIGNOR; PMID 32203420]
62. ARHGEF10 (Rho guanine nucleotide exchange factor 10) activates CDC42 [SIGNOR; PMID 32203420]
63. ARHGEF15 (Rho guanine nucleotide exchange factor 15) activates CDC42 [SIGNOR; PMID 32203420]
64. ARHGEF19 (Rho guanine nucleotide exchange factor 19) activates CDC42 [SPIKE; PMID 15485661]
65. ARHGEF25 (Rho guanine nucleotide exchange factor 25) activates CDC42 [SIGNOR, Wang; PMID 16314529]
66. ARHGEF26 (Rho guanine nucleotide exchange factor 26) activates CDC42 [SIGNOR; PMID 32203420]
67. ARHGEF9 (Rho guanine nucleotide exchange factor 9) activates CDC42 [SIGNOR, Wang; PMID 32203420]
68. FAM13B (Protein FAM13B) inhibits CDC42 [SIGNOR; PMID 32203420]
69. FGD2 (FYVE, RhoGEF and PH domain-containing protein 2) activates CDC42 [SIGNOR; PMID 32203420]
70. FLNA (Filamin-A) inhibits CDC42 [HPRD, Wang; PMID 10051605]
71. GMIP (GEM-interacting protein) inhibits CDC42 [SIGNOR; PMID 32203420]
72. GNAI1 (Guanine nucleotide-binding protein G(i) subunit alpha-1) activates CDC42 [SIGNOR, Wang; PMID 11099498]
73. MAP3K10 (Mitogen-activated protein kinase kinase kinase 10) acts on CDC42 [HPRD, Lit-BM-17, PhosphoPoint; PMID 9427749]
74. MYO9B (Unconventional myosin-IXb) inhibits CDC42 [SIGNOR; PMID 32203420]
75. NGEF (Ephexin-1) activates (majority of sources) or inhibits CDC42 [KEGG, SPIKE, Wang; PMID 18256687]
76. PLEKHG1 (Pleckstrin homology domain-containing family G member 1) activates CDC42 [SIGNOR; PMID 32203420]
77. PLEKHG3 (Pleckstrin homology domain-containing family G member 3) activates CDC42 [SIGNOR; PMID 32203420]
78. PLEKHG4 (Puratrophin-1) activates CDC42 [SIGNOR; PMID 32203420]
79. PLEKHG4B (Pleckstrin homology domain-containing family G member 4B) activates CDC42 [SIGNOR; PMID 32203420]
80. PREX2 (Phosphatidylinositol 3,4,5-trisphosphate-dependent Rac exchanger 2 protein) activates CDC42 [SIGNOR; PMID 32203420]
81. PRKCA (Protein kinase C alpha type) acts on CDC42 [HPRD, PhosphoPoint; PMID 11284700]
82. PRKCG (Protein kinase C gamma type) acts on CDC42 [HPRD, PhosphoPoint; PMID 14676191]
83. RACGAP1 (Rac GTPase-activating protein 1) inhibits CDC42 [SPIKE, Wang; PMID 15190208]
84. RASGRF2 (Ras-specific guanine nucleotide-releasing factor 2) activates CDC42 [SIGNOR; PMID 32203420]
85. RPS6KB1 (Ribosomal protein S6 kinase beta-1) acts on CDC42 [HPRD, PhosphoPoint, SPIKE; PMID 11438723]
86. SRGAP2 (SLIT-ROBO Rho GTPase-activating protein 2) inhibits CDC42 [KEGG, SIGNOR; PMID 32203420]
87. STARD8 (StAR-related lipid transfer protein 8) inhibits CDC42 [SIGNOR; PMID 32203420]
88. XIAP (E3 ubiquitin-protein ligase XIAP) inhibits CDC42 [SIGNOR; PMID 28661476]
89. Signalling regulators without a cited paper, each activates CDC42: ACTA1, AGRN, AR, BCAR3, BDNF, CD28, CDH5, CSF1, CXCL1, CXCL12, CXCR4, DAG1, DCC, DMD, DOCK10, DVL1, EDN1, EDNRA, EFNB1, EFNB2, EFNB3, EPHB2, GIT1, GIT2, GNA12, GNAI2, GNAI3, GNAO1, GNAZ, GNB1, GNG2, GRAP2, HGF, ITGA1, ITGAV, ITGB1, ITGB3, ITSN2, LAMA1, LAMA2, LAMA3, LAMA4, LAMA5, LAMB1, LAMB2, LAMB3, LAMC1, LAMC2, LAMC3, LAT, LCP2, MET, MUSK, NCK1, NECTIN1, NGF, NTN1, NTRK1, NTRK2, PAFAH1B1, PLCG1, PTK2, PXN, RAP1A, RAP1B, S1PR4, SPP1, TGFB1, VEGFA, YES1 [Wang]; ARHGEF7+GIT2 [KEGG-MEDICUS]; FARP2, FYN, KDR, VAV3 [KEGG, Wang]; GNA13, PIK3CA [Cui2007, Wang]; NCOA1, NGFR, PUF60, RIPK1, SLK, SYNM, TUBA1B [KEGG]
90. Signalling regulators without a cited paper, each inhibits CDC42: ARHGAP10, CDH2, CTNNA1, CTNNB1, EPHB3, JUP, MYCN, NME1 [Wang]; ARHGAP17 [KEGG, Wang]; SRGAP3 [KEGG]
91. AR (Androgen receptor) regulates transcription of CDC42 [HTRIdb; PMID 20610535]
92. FOXP3 (Forkhead box protein P3) regulates transcription of CDC42 [HTRIdb; PMID 20554955]
93. PTTG1 (Securin) induces transcription of CDC42 [TRRUST; PMID 22081074]
94. hsa-miR-29a-3p targets the mRNA of CDC42 [miRDeathDB, miRTarBase, miRecords, ncRDeathDB; PMID 19079265, 20507733, 24085298]
95. hsa-miR-133b targets the mRNA of CDC42 [miRTarBase; PMID 22179829, 25152372]
96. hsa-miR-195-5p targets the mRNA of CDC42 [miRTarBase; PMID 22802111, 24025765]
97. hsa-miR-224-5p targets the mRNA of CDC42 [miRTarBase, ncRDeathDB; PMID 20023705, 22989374]
98. hsa-miR-29b targets the mRNA of CDC42 [miRTarBase, miRecords, ncRDeathDB; PMID 19079265, 20507733]
99. hsa-miR-29c targets the mRNA of CDC42 [miRTarBase, miRecords, ncRDeathDB; PMID 19079265, 20507733]
100. hsa-miR-330 targets the mRNA of CDC42 [miRTarBase, ncRDeathDB; PMID 21149267, 23337504]
101. hsa-miR-133a-3p targets the mRNA of CDC42 [miRTarBase; PMID 25152372]
102. hsa-miR-137-3p targets the mRNA of CDC42 [ncRDeathDB; PMID 25197371]
103. hsa-miR-185 targets the mRNA of CDC42 [miRTarBase, ncRDeathDB; PMID 21186079]
104. hsa-miR-185-3p targets the mRNA of CDC42 [ncRDeathDB; PMID 21186079]
105. hsa-miR-204-5p targets the mRNA of CDC42 [miRTarBase; PMID 24613926]
106. hsa-miR-206 targets the mRNA of CDC42 [miRTarBase; PMID 38069061]
107. hsa-miR-216a-5p targets the mRNA of CDC42 [miRTarBase; PMID 21149267]
108. hsa-miR-224* targets the mRNA of CDC42 [ncRDeathDB; PMID 22989374]
109. hsa-miR-29a-5p targets the mRNA of CDC42 [miRDeathDB; PMID 19079265]
110. hsa-miR-330-5p targets the mRNA of CDC42 [ncRDeathDB; PMID 23337504]
111. hsa-miR-608 targets the mRNA of CDC42 [miRTarBase; PMID 21149267]
112. Phosphorylation at Tyr64 by SRC [KEA, PhosphoSite, SIGNOR, Sparser, phosphoELM; PMID 14506284, 26816343]
113. Binding partners, no direction known: ARHGEF11 [DIP, Lit-BM-17, SPIKE; PMID 15530360, 20936779]; ARRB1 [SPIKE; PMID 20936779]; ARRB2 [SPIKE; PMID 20936779]; BIRC2 [HINT, InnateDB; PMID 24276241, 28661476]; BRD10 [SPIKE; PMID 20936779]; CDC42 [BioGRID, HINT; PMID 10211824, 18348980, 27524202, 30853411, 32632184, 9748241]; CDC42BPB [HINT, SPIKE; PMID 31478661, 35271311, 20936779]; CDC42EP1 [HINT, HPRD, HuRI, IntAct, Lit-BM-17, SPIKE; PMID 35271311, 16189514, 20936779, 21988832, 25416956]; CDC42EP2 [HINT, HPRD, HuRI, IntAct, Lit-BM-17, SPIKE; PMID 10490598, 11035016, 31478661, 20936779, 21988832, 25416956, 32296183]; CDC42EP3 [HINT, HPRD, Lit-BM-17, SPIKE; PMID 10490598, 31478661, 9535835, 20936779, 16189514]; CDC42EP5 [HINT, HPRD, Lit-BM-17; PMID 10490598, 11035016, 11584266]; CDC42SE2 [HINT, Lit-BM-17; PMID 10816584, 26496610, 33961781]; CSN2 [SPIKE; PMID 20936779]; DIAPH2 [SPIKE; PMID 20936779]; EEF1G [HPRD, SPIKE; PMID 16169070]; ERG28 [HPRD, SPIKE; PMID 16169070]; FMNL2 [HINT, SPIKE; PMID 25963737, 20936779]; GDI1 [HPRD, SPIKE; PMID 11583574, 16713569]; HERC2 [SPIKE; PMID 20936779]; KAT5 [HPRD, SPIKE; PMID 16169070]; LCK [HPRD, SPIKE; PMID 16293614, 17145710]; LRIF1 [HPRD, SPIKE; PMID 16169070]; LRRK2 [HINT, IntAct; PMID 21048939, 21454543]; MCM3AP [SPIKE; PMID 20936779]; MYO6 [SPIKE; PMID 20936779]; MYO9A [HPRD, Lit-BM-17, SPIKE; PMID 16169070, 20936779]; NCF2 [HINT, HPRD, IntAct, Lit-BM-17, SPIKE; PMID 11090627, 7738010, 9642115, 16189514]; PDE6D [HPRD, SPIKE; PMID 16169070]; PLEKHG2 [BioGRID, HPRD; PMID 11839748]; PREX1 [DIP, HINT; PMID 27150042, 32203420]
114. Binding partners, no direction known: RAC1 [Cui2007, Wang]; RAC2 [HPRD, SPIKE; PMID 9748241, 16189514]; RPL22 [SPIKE; PMID 20936779]; RPL23 [SPIKE; PMID 20936779]; S100A9 [SPIKE; PMID 20936779]; SH3D19 [SPIKE; PMID 20936779]; SRGAP1 [HPRD, SPIKE; PMID 11672528, 16189514]; ST13 [SPIKE; PMID 20936779]; STAU1 [HPRD, InnateDB; PMID 15121898]; SYNE1 [SPIKE; PMID 20936779]; TP53 [HINT, HPRD, SPIKE; PMID 31478661, 16169070, 16713569]; TRIP10 [HINT, HPRD, IntAct, Lit-BM-17, SPIKE; PMID 10713100, 12456510, 31478661, 9210375, 16189514]; UBC [HINT, SPIKE; PMID 31478661, 20936779]; UBR1 [HPRD, SPIKE; PMID 16169070]; UNC119 [HPRD, SPIKE; PMID 16169070]; VRK2 [SPIKE; PMID 20936779]; ZNF175 [SPIKE; PMID 20936779]

Intercellular roles and location: extracellular, intracellular, plasma membrane
SIGNOR pathways: Axon guidance; Macropinocytosis 
NetPath pathways: Advanced glycation end-products (AGE/RAGE); Androgen receptor (AR); Brain-derived neurotrophic factor (BDNF); Epidermal growth factor receptor (EGFR); Gastrin; Interleukin-3 (IL-3); Kit Receptor; Leptin; Receptor activator of nuclear factor kappa-B ligand (RANKL); T Cell Receptor (TCR); Tumor necrosis factor (TNF) alpha; Wnt
SignaLink pathways: Innate immune pathways; Receptor tyrosine kinase; T-cell receptor; TGF